Methylglyoxal degradation in Escherichia coli (strain K12 / DH10B)

Class: Secondary metabolite metabolism

Sub-pathway: (R)-lactate from methylglyoxal
Step 2 of 2: Hydroxyacylglutathione hydrolase, gene gloB (ECDH10B_0193), UniProt B1XD76, EC 3.1.2.6
  an S-(2-hydroxyacyl)glutathione + H2O = a 2-hydroxy carboxylate + glutathione + H(+) [RHEA:21864]
  Cofactors: Zn(2+)
  Function: Thiolesterase that catalyzes the hydrolysis of S-D-lactoyl-glutathione to form glutathione and D-lactic acid.
  Evidence for the pathway: by sequence model
